MNXR119221: reaction in the MetaNetX namespace

Reaction: 2-GDP-(2S,3S,6R)-3-hydroxy-5-imino-6-methyloxane (MNXM1100787) + H2O (WATER) = GDP-4-dehydro-3,6-dideoxy-alpha-D-mannose (MNXM11650) + NH4(+) (MNXM729302)
Mass and charge balanced.
Compounds:
- 2-GDP-(2S,3S,6R)-3-hydroxy-5-imino-6-methyloxane (MNXM1100787; chebi:131639), C16H23N6O13P2, charge -1, SMILES C[C@H]1O[C@H](OP(=O)([O-])OP(=O)([O-])OC[C@H]2O[C@@H](N3C=NC4=C3N=C(N)NC4=O)[C@H](O)[C@@H]2O)[C@@H](O)CC1=[NH2+]
- H2O (WATER; mnx:WATER), H2O, charge 0, SMILES [H]O[H]
- GDP-4-dehydro-3,6-dideoxy-alpha-D-mannose (MNXM11650; chebi:73931), C16H21N5O14P2, charge -2, SMILES C[C@H]1O[C@H](OP(=O)([O-])OP(=O)([O-])OC[C@H]2O[C@@H](N3C=NC4=C3N=C(N)NC4=O)[C@H](O)[C@@H]2O)[C@@H](O)CC1=O
- NH4(+) (MNXM729302; chebi:28938), H4N, charge 1, SMILES [H][N+]([H])([H])[H]

The same reaction in each source database:
- MetaCyc RXN-15218: 2-GDP-[(2S,3S,6R)-5-imino-6-methyloxan-3-ol] + H2O => GDP-4-dehydro-3,6-dideoxy-alpha-D-mannose + ammonium
- Rhea 49500: 2-GDP-(2S,3S,6R)-3-hydroxy-5-imino-6-methyloxane + H2O = GDP-4-dehydro-3,6-dideoxy-alpha-D-mannose + NH4(+)
- ModelSEED rxn42791: H2O + 2-GDP-[(2S,3S,6R)-5-imino-6-methyloxan-3-ol] = NH3 + GDP-4-dehydro-3,6-dideoxymannose
